USP33 (Homo sapiens): relations recorded in Comparative Toxicogenomics Database
This database curates links between chemicals and genes. Its gene-to-gene pairs are inferred by rule, often only because both genes are linked to the same chemical, so the cited papers may not show a direct effect.

USP33 has its expression controlled by INS [PMID 28628672].
USP33 is affected by 2-methylcholine [PMID 21179406]; 3-isobutyl-1-methyl-7H-xanthine [PMID 28628672]; CGP 52608 [PMID 28238834]; FR900359 [PMID 37730182]; Gold [PMID 25523186]; Resveratrol [PMID 23557933]; Selenium [PMID 19244175]; Vitamin E [PMID 19244175]; aflatoxin M1 [PMID 30928695]; benzo[a]pyrene diol epoxide I [PMID 19150397]; bisphenol F [PMID 28628672]; copper(II) sulfate [PMID 19549813]; cyclosporin A [PMID 25562108]; decabromodiphenyl ether [PMID 37330034]; dexamethasone [PMID 28628672]; dicrotophos [PMID 28302478]; hydralazine [PMID 17183730]; hydrogen peroxide [PMID 18951874]; indometacin [PMID 28628672]; methyl methanesulfonate [PMID 23649840]; testosterone enanthate [PMID 17440010]; valproic acid [PMID 17183730, 23179753, 25192806, 27188386].
USP33 is in a complex with DIO2; RORA.